MNXR151781: (S)-lactate:ferricytochrome-c 2-oxidoreductase

Reaction: (S)-lactate (MNXM1371363) + 2 Ferricytochrome c (MNXM731952) = 2 H(+) (MNXM1) + pyruvate (MNXM23) + 2 Ferrocytochrome c (MNXM731957)
Mass and charge balanced.
Compounds:
- (S)-lactate (MNXM1371363; chebi:16651), C3H5O3, charge -1, SMILES C[C@H](O)C(=O)[O-]
- Ferricytochrome c (MNXM731952; keggC:C00125), C42H44FeN8O8S2*4, charge 1, SMILES [*]NC(=O)[C@H](CSC(C)C1=C(C)/C2=C/C3=C(C(C)SC[C@H](NC([*])=O)C(=O)N[*])C(C)=C4/C=C5\N=C(/C=C6C(/CCC(=O)O)=C(C)/C(=C/C1=N2)N/6[Fe+]N43)C(CCC(=O)O)=C5C)NC([*])=O
- H(+) (MNXM1; mnx:PROTON), H, charge 1, SMILES [H+]
- pyruvate (MNXM23; chebi:15361), C3H3O3, charge -1, SMILES CC(=O)C(=O)[O-]
- Ferrocytochrome c (MNXM731957; keggC:C00126), C42H44FeN8O8S2*4, charge 0, SMILES [*]NC(=O)[C@H](CSC(C)C1=C(C)/C2=C/C3=C(C(C)SC[C@H](NC([*])=O)C(=O)N[*])C(C)=C4/C=C5\N=C(/C=C6C(/CCC(=O)O)=C(C)/C(=C/C1=N2)N/6[Fe]N43)C(CCC(=O)O)=C5C)NC([*])=O
EC numbers: 1.1.2.3 (L-lactate dehydrogenase (cytochrome))

The same reaction in each source database:
- KEGG R00196 ((S)-lactate:ferricytochrome-c 2-oxidoreductase): (S)-Lactate + 2 Ferricytochrome c <=> Pyruvate + 2 Ferrocytochrome c + 2 H+
